clathrin heavy chain
KEGG ortholog K04646
Symbol: CLTC

[Pathways]
- Lysosome (map04142)
- Endocytosis (map04144)
- Synaptic vesicle cycle (map04721)
- Endocrine and other factor-regulated calcium reabsorption (map04961)
- Huntington disease (map05016)
- Bacterial invasion of epithelial cells (map05100)

[Diseases]
- Autosomal dominant intellectual developmental disorder (H00773)

[Functional classification]
- KEGG Orthology (KO) > Brite Hierarchies > Protein families: genetic information processing > Membrane trafficking
- KEGG Orthology (KO) > Brite Hierarchies > Protein families: signaling and cellular processes > Exosome
- Membrane trafficking > Endocytosis > Clathrin-mediated endocytosis > Clathrin
- Exosome > Exosomal proteins > Proteins found in most exosomes

[Genes in model organisms]
- Homo sapiens (human): CLTC, CLTCL1
- Mus musculus (house mouse): Cltc
- Drosophila melanogaster (fruit fly): Chc
- Caenorhabditis elegans (nematode): chc-1
- Saccharomyces cerevisiae (budding yeast): CHC1
- Arabidopsis thaliana (thale cress): AT3G08530, AT3G11130
- Rattus norvegicus (rat): Cltc
- Danio rerio (zebrafish): cltcl1, cltca, cltcb
- Schizosaccharomyces pombe (fission yeast): chc1
- Oryza sativa japonica (Japanese rice): 4349546, 4351255

[Cross-references]
- GO: 0032051

[References]
- Dodge GR et al. Human clathrin heavy chain (CLTC): partial molecular cloning, expression, and mapping of the gene to human chromosome 17q11-qter. Genomics 11:174-8 (1991) PMID:1765375
- Ha SA et al. The synaptojanin-like protein Inp53/Sjl3 functions with clathrin in a yeast TGN-to-endosome pathway distinct from the GGA protein-dependent pathway. Mol Biol Cell 14:1319-33 (2003) doi:10.1091/mbc.E02-10-0686
